OptFlux repository model iAK692: Cofactor and Prosthetic Group Biosynthesis--Vitamin E
Organism: an organism that the file does not name
6 reactions and 10 genes.

1. SP0615, EC 2.5.1.-
   homogentisate + phytyl-PP -> 2-Methyl-6-phytylquinol + CO2 + diphosphate  (cytosol)
   Genes: SPLC1_S542330 or SPLC1_S532050 or SPLC1_S190110 or SPLC1_S490260 or SPLC1_S102580 or SPLC1_S080080

2. SP0616, EC 2.1.1.-
   2-Methyl-6-phytylquinol + S-adenosyl-L-methionine -> 2,3-Dimethyl-5-phytylquinol + S-adenosyl-L-homocysteine  (cytosol)
   Genes: SPLC1_S207430 or SPLC1_S240370

3. SP0617
   2,3-Dimethyl-5-phytylquinol -> gamma-tocopherol  (cytosol)
   Genes: SPLC1_S041240

4. SP0618, EC 2.1.1.95
   gamma-tocopherol + S-adenosyl-L-methionine -> alpha-tocopherol + S-adenosyl-L-homocysteine  (cytosol)
   Genes: SPLC1_S533430

5. SP0619
   2-Methyl-6-phytylquinol -> delta-tocopherol  (cytosol)
   Genes: SPLC1_S041240

6. SP0620, EC 2.1.1.95
   delta-tocopherol + S-adenosyl-L-methionine -> beta-tocopherol + S-adenosyl-L-homocysteine  (cytosol)
   Genes: SPLC1_S533430

Genes: SPLC1_S542330, SPLC1_S532050, SPLC1_S190110, SPLC1_S490260, SPLC1_S102580, SPLC1_S080080, SPLC1_S207430, SPLC1_S240370, SPLC1_S041240, SPLC1_S533430